MNXR187523: reaction in the MetaNetX namespace

Reaction: a 1-acyl-2-palmitoleoyl-sn-glycerol 3-phosphate (MNXM148702) + 2 Oxidized-ferredoxins (MNXM588581) + 2 H2O (WATER) = 2 Reduced-ferredoxins (MNXM681091) + O2 (MNXM735438) + 1-acyl-2-hexadecanoyl-sn-glycero-3-phosphate (MNXM97180)
Not balanced or not checked.

The same reaction in each source database:
- ModelSEED rxn47576: O2 + 2 H+ + 2 Reduced-ferredoxins + 2-Palmitoyl-L-Phosphatidate = 2 H2O + 2 Oxidized-ferredoxins + 2-Palmitoleoyl-L-Phosphatidate
